Regulation of gene expression

Organism: Bacillus subtilis 168
Source: SubtiWiki functional category

Parent categories: Information processing

Sub-categories: Sigma factors and their control; Transcription factors and their control; Trigger enzyme; Quorum sensing; RNA binding regulators; Regulators of core metabolism; Transition state regulators; phosphorelay; Other regulators
